Enzyme class EC 1.14.14.-: Oxidoreductases > Acting on paired donors, with incorporation or reduction of molecular oxygen. The oxygen incorporated need not be derived from O2 > With reduced flavin or flavoprotein as one donor, and incorporation of one atom of oxygen (part 2 of 2)

Members:

- EC 1.14.14.104: vinorine hydroxylase. vinorine + reduced [NADPH--hemoprotein reductase] + O2 = vomilenine + oxidized [NADPH--hemoprotein reductase] + H2O + H(+)
- EC 1.14.14.105: taxane 10beta-hydroxylase. taxa-4(20),11-dien-5alpha-yl acetate + reduced [NADPH--hemoprotein reductase] + O2 = 10beta-hydroxytaxa-4(20),11-dien-5alpha-yl acetate + oxidized [NADPH--hemoprotein reductase] + H2O + H(+)
- EC 1.14.14.106: taxane 13alpha-hydroxylase. taxa-4(20),11-dien-5alpha-ol + reduced [NADPH--hemoprotein reductase] + O2 = taxa-4(20),11-dien-5alpha,13alpha-diol + oxidized [NADPH--hemoprotein reductase] + H2O + H(+)
- EC 1.14.14.107: ent-kaurenoic acid monooxygenase. ent-kaur-16-en-19-oate + 3 reduced [NADPH--hemoprotein reductase] + 3 O2 = gibberellin A12 + 3 oxidized [NADPH--hemoprotein reductase] + 4 H2O + 4 H(+)
- EC 1.14.14.108: 2,5-diketocamphane 1,2-monooxygenase. (1R,4R)-bornane-2,5-dione + FMNH2 + O2 = (1R,4R)-5-oxo-1,2-campholide + FMN + H2O + H(+)
- EC 1.14.14.109: 3-hydroxyindolin-2-one monooxygenase. 3-hydroxyindolin-2-one + reduced [NADPH--hemoprotein reductase] + O2 = 2-hydroxy-2H-1,4-benzoxazin-3(4H)-one + oxidized [NADPH--hemoprotein reductase] + H2O + H(+)
- EC 1.14.14.110: 2-hydroxy-1,4-benzoxazin-3-one monooxygenase. 2-hydroxy-2H-1,4-benzoxazin-3(4H)-one + reduced [NADPH--hemoprotein reductase] + O2 = DIBOA + oxidized [NADPH--hemoprotein reductase] + H2O + H(+)
- EC 1.14.14.111: 9beta-pimara-7,15-diene oxidase. 9beta-pimara-7,15-diene + 3 reduced [NADPH--hemoprotein reductase] + 3 O2 = 9beta-pimara-7,15-dien-19-oate + 3 oxidized [NADPH--hemoprotein reductase] + 4 H2O + 4 H(+)
- EC 1.14.14.112: ent-cassa-12,15-diene 11-hydroxylase. ent-cassa-12,15-diene + reduced [NADPH--hemoprotein reductase] + O2 = ent-11beta-hydroxycassa-12,15-diene + oxidized [NADPH--hemoprotein reductase] + H2O + H(+)
- EC 1.14.14.113: alpha-humulene 10-hydroxylase. alpha-humulene + reduced [NADPH--hemoprotein reductase] + O2 = 10-hydroxy-alpha-humulene + oxidized [NADPH--hemoprotein reductase] + H2O + H(+)
- EC 1.14.14.114: amorpha-4,11-diene 12 monooxygenase. (+)-amorpha-4,11-diene + 3 reduced [NADPH--hemoprotein reductase] + 3 O2 = (+)-artemisinate + 3 oxidized [NADPH--hemoprotein reductase] + 4 H2O + 4 H(+)
- EC 1.14.14.115: 11-oxo-beta-amyrin 30-oxidase. 11-oxo-beta-amyrin + 3 reduced [NADPH--hemoprotein reductase] + 3 O2 = glycyrrhetinate + 3 oxidized [NADPH--hemoprotein reductase] + 4 H2O + 4 H(+)
- EC 1.14.14.116: averantin hydroxylase. (1) (1'S)-averantin + reduced [NADPH--hemoprotein reductase] + O2 = (1'S,5'R)-5'-hydroxyaverantin + oxidized [NADPH--hemoprotein reductase] + H2O. (2) (1'S)-averantin + reduced [NADPH--hemoprotein reductase] + O2 = (1'S,5'S)-5'-hydroxyaverantin + oxidized [NADPH--hemoprotein reductase] + H2O + H(+)
- EC 1.14.14.117: aflatoxin B synthase. (1) 8-O-methylsterigmatocystin + 2 reduced [NADPH--hemoprotein reductase] + 2 O2 = aflatoxin B1 + methanol + 2 oxidized [NADPH--hemoprotein reductase] + CO2 + H2O + 2 H(+). (2) 8-O-methyldihydrosterigmatocystin + 2 reduced [NADPH--hemoprotein reductase] + 2 O2 = aflatoxin B2 + methanol + 2 oxidized [NADPH--hemoprotein reductase] + CO2 + H2O + 2 H(+)
- EC 1.14.14.118: tryprostatin B 6-hydroxylase. tryprostatin B + reduced [NADPH--hemoprotein reductase] + O2 = 6-hydroxytryprostatin B + oxidized [NADPH--hemoprotein reductase] + H2O + H(+)
- EC 1.14.14.119: fumitremorgin C monooxygenase. fumitremorgin C + 2 reduced [NADPH--hemoprotein reductase] + 2 O2 = 12alpha,13alpha-dihydroxyfumitremorgin C + 2 oxidized [NADPH--hemoprotein reductase] + 2 H2O + 2 H(+)
- EC 1.14.14.120: dammarenediol 12-hydroxylase. dammarenediol-II + reduced [NADPH--hemoprotein reductase] + O2 = (20S)-protopanaxadiol + oxidized [NADPH--hemoprotein reductase] + H2O + H(+)
- EC 1.14.14.121: protopanaxadiol 6-hydroxylase. (20S)-protopanaxadiol + reduced [NADPH--hemoprotein reductase] + O2 = (20S)-protopanaxatriol + oxidized [NADPH--hemoprotein reductase] + H2O + H(+)
- EC 1.14.14.122: oryzalexin E synthase. ent-sandaracopimaradien-3beta-ol + reduced [NADPH--hemoprotein reductase] + O2 = oryzalexin E + oxidized [NADPH--hemoprotein reductase] + H2O + H(+)
- EC 1.14.14.123: oryzalexin D synthase. ent-sandaracopimaradien-3beta-ol + reduced [NADPH--hemoprotein reductase] + O2 = oryzalexin D + oxidized [NADPH--hemoprotein reductase] + H2O + H(+)
- EC 1.14.14.124: dihydromonacolin L hydroxylase. dihydromonacolin L carboxylate + reduced [NADPH--hemoprotein reductase] + O2 = monacolin L carboxylate + oxidized [NADPH--hemoprotein reductase] + 2 H2O + H(+)
- EC 1.14.14.125: monacolin L hydroxylase. monacolin L carboxylate + reduced [NADPH--hemoprotein reductase] + O2 = monacolin J carboxylate + oxidized [NADPH--hemoprotein reductase] + H2O + H(+)
- EC 1.14.14.126: beta-amyrin 28-monooxygenase. beta-amyrin + 3 reduced [NADPH--hemoprotein reductase] + 3 O2 = oleanolate + 3 oxidized [NADPH--hemoprotein reductase] + 4 H2O + 4 H(+)
- EC 1.14.14.127: methyl farnesoate epoxidase. methyl (2E,6E)-farnesoate + reduced [NADPH--hemoprotein reductase] + O2 = juvenile hormone III + oxidized [NADPH--hemoprotein reductase] + H2O + H(+)
- EC 1.14.14.128: farnesoate epoxidase. (2E,6E)-farnesoate + reduced [NADPH--hemoprotein reductase] + O2 = juvenile hormone III carboxylate + oxidized [NADPH--hemoprotein reductase] + H2O + H(+)
- EC 1.14.14.129: long-chain acyl-CoA omega-monooxygenase. (1) (9Z)-octadecenoyl-CoA + reduced [NADPH--hemoprotein reductase] + O2 = (9Z)-18-hydroxyoctadecenoyl-CoA + oxidized [NADPH--hemoprotein reductase] + H2O + H(+). (2) (9Z,12Z)-octadecadienoyl-CoA + reduced [NADPH--hemoprotein reductase] + O2 = (9Z,12Z)-18-hydroxyoctadecadienoyl-CoA + oxidized [NADPH--hemoprotein reductase] + H2O + H(+)
- EC 1.14.14.130: laurate 7-monooxygenase. dodecanoate + reduced [NADPH--hemoprotein reductase] + O2 = 7-hydroxydodecanoate + oxidized [NADPH--hemoprotein reductase] + H2O + H(+)
- EC 1.14.14.131: bursehernin 5'-monooxygenase. (-)-bursehernin + reduced [NADPH--hemoprotein reductase] + O2 = (-)-5'-demethylyatein + oxidized [NADPH--hemoprotein reductase] + H2O + H(+)
- EC 1.14.14.132: (-)-4'-demethyl-deoxypodophyllotoxin 4-hydroxylase. (-)-4'-desmethyl-deoxypodophyllotoxin + reduced [NADPH--hemoprotein reductase] + O2 = 4'-demethylepipodophyllotoxin + oxidized [NADPH--hemoprotein reductase] + H2O + H(+)
- EC 1.14.14.133: 1,8-cineole 2-endo-monooxygenase. 1,8-cineole + reduced [flavodoxin] + O2 = 2-endo-hydroxy-1,8-cineole + oxidized [flavodoxin] + H2O + H(+)
- EC 1.14.14.134: beta-amyrin 24-hydroxylase. (1) beta-amyrin + reduced [NADPH--hemoprotein reductase] + O2 = 24-hydroxy-beta-amyrin + oxidized [NADPH--hemoprotein reductase] + H2O + H(+). (2) sophoradiol + reduced [NADPH--hemoprotein reductase] + O2 = soyasapogenol B + oxidized [NADPH--hemoprotein reductase] + H2O + H(+)
- EC 1.14.14.135: glyceollin synthase. (1) (6aS,11aS)-2-dimethylallyl-3,6a,9-trihydroxypterocarpan + reduced [NADPH--hemoprotein reductase] + O2 = glyceollin II + oxidized [NADPH--hemoprotein reductase] + 2 H2O + H(+). (2) (6aS,11aS)-2-dimethylallyl-3,6a,9-trihydroxypterocarpan + reduced [NADPH--hemoprotein reductase] + O2 = glyceollin III + oxidized [NADPH--hemoprotein reductase] + 2 H2O + H(+). (3) (6aS,11aS)-4-dimethylallyl-3,6a,9-trihydroxypterocarpan + reduced [NADPH--hemoprotein reductase] + O2 = glyceollin I + oxidized [NADPH--hemoprotein reductase] + 2 H2O + H(+)
- EC 1.14.14.136: deoxysarpagine hydroxylase. 10-deoxysarpagine + reduced [NADPH--hemoprotein reductase] + O2 = sarpagine + oxidized [NADPH--hemoprotein reductase] + H2O + H(+)
- EC 1.14.14.137: (+)-abscisic acid 8'-hydroxylase. 2-cis-(+)-abscisate + reduced [NADPH--hemoprotein reductase] + O2 = (+)-8'-hydroxyabscisate + oxidized [NADPH--hemoprotein reductase] + H2O + H(+)
- EC 1.14.14.138: lithocholate 6beta-hydroxylase. lithocholate + reduced [NADPH--hemoprotein reductase] + O2 = 6beta-hydroxylithocholate + oxidized [NADPH--hemoprotein reductase] + H2O + H(+)
- EC 1.14.14.139: 5beta-cholestane-3alpha,7alpha-diol 12alpha-hydroxylase. (1) 5beta-cholestane-3alpha,7alpha-diol + reduced [NADPH--hemoprotein reductase] + O2 = 5beta-cholestane-3alpha,7alpha,12alpha-triol + oxidized [NADPH--hemoprotein reductase] + H2O + H(+). (2) 7alpha-hydroxycholest-4-en-3-one + reduced [NADPH--hemoprotein reductase] + O2 = 7alpha,12alpha-dihydroxycholest-4-en-3-one + oxidized [NADPH--hemoprotein reductase] + H2O + H(+). (3) chenodeoxycholate + reduced [NADPH--hemoprotein reductase] + O2 = cholate + oxidized [NADPH--hemoprotein reductase] + H2O + H(+)
- EC 1.14.14.140: Transferred entry: 1.14.14.162 (flavanone 2-hydroxylase)
- EC 1.14.14.141: psoralen synthase. (7S)-marmesin + reduced [NADPH--hemoprotein reductase] + O2 = psoralen + acetone + oxidized [NADPH--hemoprotein reductase] + 2 H2O + H(+)
- EC 1.14.14.142: 8-dimethylallylnaringenin 2'-hydroxylase. sophoraflavanone B + reduced [NADPH--hemoprotein reductase] + O2 = leachianone G + oxidized [NADPH--hemoprotein reductase] + H2O + H(+)
- EC 1.14.14.143: (+)-menthofuran synthase. (R)-pulegone + reduced [NADPH--hemoprotein reductase] + O2 = (R)-menthofuran + oxidized [NADPH--hemoprotein reductase] + 2 H2O + H(+)
- EC 1.14.14.144: abieta-7,13-diene hydroxylase. abieta-7,13-diene + reduced [NADPH--hemoprotein reductase] + O2 = abieta-7,13-dien-18-ol + oxidized [NADPH--hemoprotein reductase] + H2O + H(+)
- EC 1.14.14.145: abieta-7,13-dien-18-ol hydroxylase. abieta-7,13-dien-18-ol + 2 reduced [NADPH--hemoprotein reductase] + 2 O2 = abieta-7,13-dien-18-oate + 2 oxidized [NADPH--hemoprotein reductase] + 3 H2O + 3 H(+)
- EC 1.14.14.146: geranylgeraniol 18-hydroxylase. (2E,6E,10E)-geranylgeraniol + reduced [NADPH--hemoprotein reductase] + O2 = plaunotol + oxidized [NADPH--hemoprotein reductase] + H2O + H(+)
- EC 1.14.14.147: 22alpha-hydroxysteroid 23-monooxygenase. (1) 3-epi-6-deoxocathasterone + reduced [NADPH--hemoprotein reductase] + O2 = 6-deoxotyphasterol + oxidized [NADPH--hemoprotein reductase] + H2O + H(+). (2) (22S,24R)-22-hydroxy-5alpha-ergostan-3-one + reduced [NADPH--hemoprotein reductase] + O2 = 3-dehydro-6-deoxoteasterone + oxidized [NADPH--hemoprotein reductase] + H2O + H(+)
- EC 1.14.14.148: angelicin synthase. (S)-columbianetin + reduced [NADPH--hemoprotein reductase] + O2 = angelicin + acetone + oxidized [NADPH--hemoprotein reductase] + 2 H2O + H(+)
- EC 1.14.14.149: 5-epiaristolochene 1,3-dihydroxylase. (+)-5-epi-aristolochene + 2 reduced [NADPH--hemoprotein reductase] + 2 O2 = capsidiol + 2 oxidized [NADPH--hemoprotein reductase] + 2 H2O + 2 H(+)
- EC 1.14.14.150: costunolide synthase. germacra-1(10),4,11(13)-trien-12-oate + reduced [NADPH--hemoprotein reductase] + O2 = (+)-costunolide + oxidized [NADPH--hemoprotein reductase] + 2 H2O
- EC 1.14.14.151: premnaspirodiene oxygenase. (-)-vetispiradiene + 2 reduced [NADPH--hemoprotein reductase] + 2 O2 = solavetivone + 2 oxidized [NADPH--hemoprotein reductase] + 3 H2O + 2 H(+)
- EC 1.14.14.152: beta-amyrin 11-oxidase. beta-amyrin + 2 reduced [NADPH--hemoprotein reductase] + 2 O2 = 11-oxo-beta-amyrin + 2 oxidized [NADPH--hemoprotein reductase] + 3 H2O + 2 H(+)
- EC 1.14.14.153: indole-2-monooxygenase. indole + reduced [NADPH--hemoprotein reductase] + O2 = indolin-2-one + oxidized [NADPH--hemoprotein reductase] + H2O + H(+)
- EC 1.14.14.154: sterol 14alpha-demethylase. a 14alpha-methyl steroid + 3 reduced [NADPH--hemoprotein reductase] + 3 O2 = a Delta(14) steroid + formate + 3 oxidized [NADPH--hemoprotein reductase] + 4 H2O + 4 H(+)
- EC 1.14.14.155: 3,6-diketocamphane 1,2-monooxygenase. (1S,4S)-bornane-2,5-dione + FMNH2 + O2 = (1S,4S)-5-oxo-1,2-campholide + FMN + H2O + H(+)
- EC 1.14.14.156: tryptophan N-monooxygenase. L-tryptophan + 2 reduced [NADPH--hemoprotein reductase] + 2 O2 = (E)-(indol-3-yl)acetaldehyde oxime + 2 oxidized [NADPH--hemoprotein reductase] + CO2 + 3 H2O + 2 H(+)
- EC 1.14.14.157: indolin-2-one monooxygenase. indolin-2-one + reduced [NADPH--hemoprotein reductase] + O2 = 3-hydroxyindolin-2-one + oxidized [NADPH--hemoprotein reductase] + H2O + H(+)
- EC 1.14.14.158: carotene epsilon-hydroxylase. (1) alpha-carotene + reduced [NADPH--hemoprotein reductase] + O2 = alpha-cryptoxanthin + oxidized [NADPH--hemoprotein reductase] + H2O + H(+). (2) zeinoxanthin + reduced [NADPH--hemoprotein reductase] + O2 = lutein + oxidized [NADPH--hemoprotein reductase] + H2O + H(+)
- EC 1.14.14.159: dolabradiene monooxygenase. (1) dolabradiene + reduced [NADPH--hemoprotein reductase] + O2 = 15,16-epoxydolabrene + oxidized [NADPH--hemoprotein reductase] + H2O + H(+). (2) 15,16-epoxydolabrene + reduced [NADPH--hemoprotein reductase] + O2 = 3beta-hydroxy-15,16-epoxydolabrene + oxidized [NADPH--hemoprotein reductase] + H2O + H(+)
- EC 1.14.14.160: zealexin A1 synthase. (S)-beta-macrocarpene + 3 reduced [NADPH--hemoprotein reductase] + 3 O2 = zealexin A1 + 3 oxidized [NADPH--hemoprotein reductase] + 4 H2O + 4 H(+)
- EC 1.14.14.161: nepetalactol monooxygenase. (+)-cis-trans-nepetalactol + 3 reduced [NADPH--hemoprotein reductase] + 3 O2 = 7-deoxyloganetate + 3 oxidized [NADPH--hemoprotein reductase] + 4 H2O + 4 H(+)
- EC 1.14.14.162: flavanone 2-hydroxylase. a flavanone + reduced [NADPH--hemoprotein reductase] + O2 = a 2-hydroxyflavanone + oxidized [NADPH--hemoprotein reductase] + H2O + H(+)
- EC 1.14.14.163: (S)-1-hydroxy-N-methylcanadine 13-hydroxylase. (S)-1-hydroxy-N-methylcanadine + reduced [NADPH--hemoprotein reductase] + O2 = (13S,14R)-1,13-dihydroxy-N-methylcanadine + oxidized [NADPH--hemoprotein reductase] + H2O + H(+)
- EC 1.14.14.164: fraxetin 5-hydroxylase. fraxetin + reduced [NADPH--hemoprotein reductase] + O2 = sideretin (reduced form) + oxidized [NADPH--hemoprotein reductase] + H2O + H(+)
- EC 1.14.14.165: indole-3-carbonyl nitrile 4-hydroxylase. indole-3-carbonyl nitrile + reduced [NADPH--hemoprotein reductase] + O2 = 4-hydroxy-indole-3-carbonyl nitrile + oxidized [NADPH--hemoprotein reductase] + H2O + H(+)
- EC 1.14.14.166: (S)-N-methylcanadine 1-hydroxylase. (S)-cis-N-methylcanadine + reduced [NADPH--hemoprotein reductase] + O2 = (S)-1-hydroxy-N-methylcanadine + oxidized [NADPH--hemoprotein reductase] + H2O + H(+)
- EC 1.14.14.167: (13S,14R)-13-O-acetyl-1-hydroxy-N-methylcanadine 8-hydroxylase. (13S,14R)-13-O-acetyl-1-hydroxy-N-methylcanadine + reduced [NADPH--hemoprotein reductase] + O2 = (13S,14R)-13-O-acetyl-1,8-dihydroxy-N-methylcanadine + oxidized [NADPH--hemoprotein reductase] + H2O + H(+)
- EC 1.14.14.168: germacreene A acid 8beta-hydroxylase. germacra-1(10),4,11(13)-trien-12-oate + reduced [NADPH--hemoprotein reductase] + O2 = 8beta-hydroxygermacra-1(10),4,11(13)-trien-12-oate + oxidized [NADPH--hemoprotein reductase] + H2O + H(+)
- EC 1.14.14.169: eupatolide synthase. 8beta-hydroxygermacra-1(10),4,11(13)-trien-12-oate + reduced [NADPH--hemoprotein reductase] + O2 = eupatolide + oxidized [NADPH--hemoprotein reductase] + 2 H2O
- EC 1.14.14.170: 8-epi-inunolide synthase. germacra-1(10),4,11(13)-trien-12-oate + reduced [NADPH--hemoprotein reductase] + O2 = 8-epi-inunolide + oxidized [NADPH--hemoprotein reductase] + 2 H2O
- EC 1.14.14.171: beta-amyrin 16alpha-hydroxylase. beta-amyrin + reduced [NADPH--hemoprotein reductase] + O2 = 16alpha-hydroxy-beta-amyrin + oxidized [NADPH--hemoprotein reductase] + H2O + H(+)
- EC 1.14.14.172: 3,5,6-trichloropyridin-2-ol monooxygenase. (1) 3,5,6-trichloropyridin-2-ol + FADH2 + O2 = 3,6-dichloropyridine-2,5-dione + FAD + chloride + H2O + 2 H(+). (2) 3,6-dichloropyridine-2,5-diol + FADH2 + O2 = 6-chloro-3-hydroxypyridine-2,5-dione + FAD + chloride + H2O + 2 H(+). (3) 6-chloropyridine-2,3,5-triol + FADH2 + O2 = 3,6-dihydroxypyridine-2,5-dione + FAD + chloride + H2O + 3 H(+)
- EC 1.14.14.173: 2,4,6-trichlorophenol monooxygenase. 2,4,6-trichlorophenol + FADH2 + O2 = 2-chloro-6-hydroxy-1,4-benzoquinone + FAD + 2 chloride + 3 H(+)
- EC 1.14.14.174: geranylhydroquinone 3''-hydroxylase. (2E)-geranylhydroquinone + reduced [NADPH--hemoprotein reductase] + O2 = (2Z)-3''-hydroxygeranylhydroquinone + oxidized [NADPH--hemoprotein reductase] + H2O + H(+)
- EC 1.14.14.175: ferruginol synthase. abieta-8,11,13-triene + reduced [NADPH--hemoprotein reductase] + O2 = ferruginol + oxidized [NADPH--hemoprotein reductase] + H2O + H(+)
- EC 1.14.14.176: taxadiene 5alpha-hydroxylase. taxa-4(5),11(12)-diene + reduced [NADPH--hemoprotein reductase] + O2 = taxa-4(20),11-dien-5alpha-ol + oxidized [NADPH--hemoprotein reductase] + H2O + H(+)
- EC 1.14.14.177: ultra-long-chain fatty acid omega-hydroxylase. an omega-methyl-ultra-long-chain fatty acid + reduced [NADPH--hemoprotein reductase] + O2 = an omega-hydroxy-ultra-long-chain fatty acid + oxidized [NADPH--hemoprotein reductase] + H2O + H(+)
- EC 1.14.14.178: steroid 22S-hydroxylase. (1) a C27-steroid + reduced [NADPH--hemoprotein reductase] + O2 = a (22S)-22-hydroxy C27-steroid + oxidized [NADPH--hemoprotein reductase] + H2O + H(+). (2) a C28-steroid + reduced [NADPH--hemoprotein reductase] + O2 = a (22S)-22-hydroxy C28-steroid + oxidized [NADPH--hemoprotein reductase] + H2O + H(+). (3) a C29-steroid + reduced [NADPH--hemoprotein reductase] + O2 = a (22S)-22-hydroxy C29-steroid + oxidized [NADPH--hemoprotein reductase] + H2O + H(+)
- EC 1.14.14.179: brassinosteroid 6-oxygenase. 6-deoxocastasterone + 2 reduced [NADPH--hemoprotein reductase] + 2 O2 = castasterone + 2 oxidized [NADPH--hemoprotein reductase] + 3 H2O + 2 H(+)
- EC 1.14.14.180: brassinolide synthase. castasterone + reduced [NADPH--hemoprotein reductase] + O2 = brassinolide + oxidized [NADPH--hemoprotein reductase] + H2O + H(+)
- EC 1.14.14.181: sulfoquinovose monooxygenase. 6-sulfo-D-quinovose + FMNH2 + O2 = 6-dehydro-D-glucose + FMN + sulfite + H2O + 2 H(+)
- EC 1.14.14.182: taxoid 7beta-hydroxylase. (1) taxusin + reduced [NADPH--hemoprotein reductase] + O2 = 7beta-hydroxytaxusin + oxidized [NADPH--hemoprotein reductase] + H2O + H(+). (2) 2alpha-hydroxytaxusin + reduced [NADPH--hemoprotein reductase] + O2 = 2alpha,7beta-dihydroxytaxusin + oxidized [NADPH--hemoprotein reductase] + H2O + H(+)
- EC 1.14.14.183: taxoid 2alpha-hydroxylase. (1) taxusin + reduced [NADPH--hemoprotein reductase] + O2 = 2alpha-hydroxytaxusin + oxidized [NADPH--hemoprotein reductase] + H2O + H(+). (2) 7beta-hydroxytaxusin + reduced [NADPH--hemoprotein reductase] + O2 = 2alpha,7beta-dihydroxytaxusin + oxidized [NADPH--hemoprotein reductase] + H2O + H(+)
- EC 1.14.14.184: 5-dehydro-6-demethoxyfumagillol synthase. (+)-exo-beta-bergamotene + 2 reduced [NADPH--hemoprotein reductase] + 3 O2 = 5-dehydro-6-demethoxyfumagillol + 2 oxidized [NADPH--hemoprotein reductase] + 3 H2O + 2 H(+)
- EC 1.14.14.185: taxane 9alpha-hydroxylase. 4alpha,5beta-5,20-epoxytax-11-ene-4-ol + reduced [NADPH--hemoprotein reductase] + O2 = 4alpha,5beta-5,20-epoxytax-11-ene-4,9-diol + oxidized [NADPH--hemoprotein reductase] + H2O + H(+)
- EC 1.14.14.186: tryptamine 5-hydroxylase. tryptamine + reduced [NADPH--hemoprotein reductase] + O2 = serotonin + oxidized [NADPH--hemoprotein reductase] + H2O + H(+)
- EC 1.14.14.187: rhazimal synthase. (19E)-geissoschizine + reduced [NADPH--hemoprotein reductase] + O2 = rhazimal + oxidized [NADPH--hemoprotein reductase] + 2 H2O + H(+)
- EC 1.14.14.188: norfluorocurarine 18-hydroxylase. norfluorocurarine + reduced [NADPH--hemoprotein reductase] + O2 = 18-hydroxynorfluorocurarine + oxidized [NADPH--hemoprotein reductase] + H2O + H(+)
- EC 1.14.14.189: strychnine 10-hydroxylase. strychnine + reduced [NADPH--hemoprotein reductase] + O2 = 10-hydroxystrychnine + oxidized [NADPH--hemoprotein reductase] + H2O + H(+)
- EC 1.14.14.190: beta-colubrine 11-hydroxylase. beta-colubrine + reduced [NADPH--hemoprotein reductase] + O2 = 11-demethylbrucine + oxidized [NADPH--hemoprotein reductase] + H2O + H(+)
- EC 1.14.14.191: taxane oxetanase 1. taxa-4(20),11-dien-5alpha-yl acetate + reduced [NADPH--hemoprotein reductase] + O2 = 5,20-epoxytaxa-11-en-4alpha-yl acetate + oxidized [NADPH--hemoprotein reductase] + H2O + H(+)
- EC 1.14.14.192: taxoid 1beta-hydroxylase. 10-deacetyl-1-deoxybaccatin III + reduced [NADPH--hemoprotein reductase] + O2 = 10-deacetylbaccatin III + oxidized [NADPH--hemoprotein reductase] + H2O + H(+)
- EC 1.14.14.193: taxol side chain-2'-hydroxylase. 3'-N-debenzoyl-2'-deoxytaxol + reduced [NADPH--hemoprotein reductase] + O2 = 3'-N-debenzoyltaxol + oxidized [NADPH--hemoprotein reductase] + H2O + H(+)
- EC 1.14.14.194: ecgonone synthase. (S)-4-(1-methylpyrrolidin-2-yl)-3-oxobutanoate + reduced [NADPH--hemoprotein reductase] + O2 = (+)-ecgonone + oxidized [NADPH--hemoprotein reductase] + 2 H2O + H(+)
- EC 1.14.14.195: littorine mutase. (R)-littorine + reduced [NADPH--hemoprotein reductase] + O2 = hyoscyamine aldehyde + oxidized [NADPH--hemoprotein reductase] + 2 H2O + H(+)
- EC 1.14.14.196: polyporic acid monooxygenase. polyporic acid + reduced [NADPH--hemoprotein reductase] + O2 = ascocorynin + oxidized [NADPH--hemoprotein reductase] + H2O + H(+)
- EC 1.14.14.197: progesterone 11alpha-monooxygenase. progesterone + reduced [NADPH--hemoprotein reductase] + O2 = 11alpha-hydroxyprogesterone + oxidized [NADPH--hemoprotein reductase] + H2O + H(+)
- EC 1.14.14.n1: Transferred entry: 1.14.99.46 (pyrimidine monooxygenase)
